doramectin
Canis lupus familiaris, Comparative Toxicogenomics Database, MeSH C084101

Interactions in context:
- ABCB1 gene mutant form affects the reaction [doramectin affects the expression of ALB mRNA] (PMID 25419811)
- ABCB1 gene mutant form affects the reaction [doramectin affects the expression of DAO mRNA] (PMID 25419811)
- ABCB1 gene mutant form affects the reaction [doramectin affects the expression of EBF3 mRNA] (PMID 25419811)
- ABCB1 gene mutant form affects the reaction [doramectin affects the expression of GABRQ mRNA] (PMID 25419811)
- ABCB1 gene mutant form affects the reaction [doramectin affects the expression of GLRA1 mRNA] (PMID 25419811)
- ABCB1 gene mutant form affects the reaction [doramectin affects the expression of KLK6 mRNA] (PMID 25419811)
- ABCB1 gene mutant form affects the reaction [doramectin affects the expression of MAB21L2 mRNA] (PMID 25419811)
- ABCB1 gene mutant form affects the reaction [doramectin affects the expression of SLC10A4 mRNA] (PMID 25419811)
- ABCB1 gene mutant form affects the reaction [doramectin affects the expression of SLC18A2 mRNA] (PMID 25419811)
- ABCB1 gene mutant form affects the reaction [doramectin affects the expression of TTR mRNA] (PMID 25419811)
- ABCB1 gene mutant form results in increased susceptibility to doramectin (PMID 22834856, 25419811)
- ABCB1 mutant form results in increased susceptibility to doramectin (PMID 23186803)
